Organism: Homo sapiens
Source: DisGeNet, disease

Members (200):
- AARS1, ABCC9, ACTC1, ACTN2, AIFM1, ALDH3A2, ANKRD1, APTX, ARHGEF10, ATL1, ATL3, ATP7A, BAG3, BICD2, BRAF, BSCL2, CACNB4, CASQ2, CAV3, CCT5, CHCHD10, CLTCL1, COQ8A, COX6A1, CRYAB, CSRP3, CTDP1, DCAF8, DCTN1, DES, DHH, DHTKD1, DMD, DNAJB2, DNM2, DNMT1, DRP2, DSC2, DSG2, DSP, DTNA, DYNC1H1, EGR2, ELP1, EMD, FBLN5, FBXO38, FGD4, FGF14, FIG4
- FKTN, FXN, GAA, GAN, GARS1, GATAD1, GDAP1, GJB1, GLA, GNB4, HADHA, HADHB, HARS1, HINT1, HK1, HOXD10, HRAS, HSPB1, HSPB3, HSPB8, IGHMBP2, INF2, ITPR1, JPH2, JUP, KARS1, KCNA1, KCNC3, KIF1A, KIF1B, KIF5A, KRAS, L1CAM, LAMA4, LAMP2, LAS1L, LDB3, LITAF, LMNA, LRSAM1, MAP2K1, MAP2K2, MARS1, MED25, MFN2, MME, MORC2, MPV17, MPZ, MRE11
- MTMR2, MTTP, MYBPC3, MYH14, MYH6, MYH7, MYL2, MYL3, MYOZ2, MYPN, NAGLU, NDRG1, NEBL, NEFL, NEXN, NGF, NRAS, NTRK1, PDHA1, PDK3, PDLIM3, PEX7, PHYH, PKP2, PLEKHG5, PLN, PLP1, PMP22, PNPLA6, POLG, PRDM12, PRKAG2, PRKCG, PRNP, PRPS1, PRX, PTPN11, RAB7A, RAF1, RBM20, REEP1, RETREG1, RIT1, RYR2, SACS, SBF1, SBF2, SCN11A, SCN5A, SCN9A
- SEPTIN9, SETX, SGCD, SH3TC2, SIGMAR1, SIL1, SLC12A6, SLC1A3, SLC25A46, SLC52A1, SLC52A2, SLC52A3, SLC5A7, SMN1, SOS1, SOX10, SPART, SPAST, SPG11, SPG21, SPG7, SPTBN2, SPTLC1, SPTLC2, SYT2, TAFAZZIN, TCAP, TDP1, TFG, TMEM43, TNNC1, TNNI3, TNNT2, TPM1, TRIM2, TRPV4, TTBK2, TTN, TTPA, TTR, TUBB3, TWNK, TYMP, VCL, VCP, WASHC5, WNK1, WWTR1, ZFYVE26, ZFYVE27

Category: Charcot-Marie-Tooth Disease